iron reduction and absorption in an organism that the file does not name
Subsystem of OptFlux repository model iCyp752, a genome-scale metabolic model of an organism that the file does not name. It holds 1 reaction and 1 gene.
The model file names no subsystems; reactions are grouped by the subsystem or pathway that their identifiers have in BiGG, VMH, KEGG or MetaCyc, so a group may be only a fragment of its pathway.

1. NADH:Fe2+ oxidoreductase (rxn00068), EC 1.16.1.7
   NADH + 2 fe3 → NAD + H+ + 2 Fe2+  (cytosol)
   Genes: PCC8801_3835